Pyruvate Dehydrogenase Kinases: Therapeutic Targets for Diabetes and Cancers
Pyruvate Dehydrogenase Kinases: Therapeutic Targets for Diabetes and Cancers. Nam Ho Jeoung. Diabetes Metab J. 2015 Jun;39(3):188-197. PMC4483603, F3

. Aerobic glycolysis and oxidative glycolysis. The glycolysis converts glucose to pyruvate via same metabolic pathway. In aerobic glycolysis (blue arrow), lactate dehydrogenase (LDH) shifts the pyruvate to lactate because the pyruvate dehydrogenase complex (PDC) is inactivated by pyruvate dehydrogenase kinases (PDKs). In oxidative glycolysis (green arrow), PDC converts the pyruvate to β-oxidation increases acetyl-CoA (Ac-CoA), which is further oxidized via tricarboxylic acid (TCA) cycle. HK, hexokinase; Hif-1α, hypoxia inducible factor 1α; PFK1, phosphofructokinase 1; ROS, reactive oxygen species; ETS, electron transport system; G-3-Pi, glyceraldehyde-3-phosphate; DHAP, dihydroxyacetone phosphate; NADH, nicotinamide adenine dinucleotide reduced; FADH, flavin adenine dinucleotide reduced.
